MNXR130516: gentamicin 3-N-acetyltransferase

Reaction: acetyl-CoA + Nebramine = N3'-Acetylnebramine + CoA
Not balanced or not checked.
EC numbers: 2.3.1.60 (gentamicin 3-N-acetyltransferase)

The same reaction in each source database:
- SABIO-RK 11460: Acetyl-CoA + Nebramine = Coenzyme A + N3'-Acetylnebramine
